Organism: Homo sapiens
Source: HPMR, subclass

Members (9):
ITGA10, ITGA3, ITGA4, ITGA5, ITGA6, ITGA7, ITGA8, ITGA9, ITGAV

Category: ITAB